Concanamycin A biosynthetic gene cluster (DoBISCUIT)

Organism: Streptomyces neyagawaensis; strain ATCC 27449 (=NBRC 13477)

Genes, in cluster order
- Conca_00010 (DQ149987 3324-559, -): putative LuxR family transcriptional regulator. 4.1 transcriptional regulator
- Conca_00020 (DQ149987 4514-3408, -): hypothetical protein. 5.4 hypothetical protein
  note: ORF2
  PMID 16207901: Organization of the biosynthetic gene cluster for the macrolide concanamycin A in Streptomyces neyagawaensis ATCC 27449. (Microbiology. , 2005) Curator's comment: ORF2: Hypothetical protein
- Conca_00030 (DQ149987 5473-4511, -): hypothetical protein. 5.4 hypothetical protein
  note: ORF1
  PMID 16207901: Organization of the biosynthetic gene cluster for the macrolide concanamycin A in Streptomyces neyagawaensis ATCC 27449. (Microbiology. , 2005) Curator's comment: table1>proposed function ORF1: Malonyl-specific AT malonyl-CoAで働くmalonyltransferaseに全長で相同性があるが、concanamycin A生合成におけるこの酵素の機能は確かでない。
- conA (Conca_00040, DQ149987 5746-14271, +): polyketide synthase. 1.1 PKS
  note: CONA
  modules and substrates: 0 malonyl-CoA; 1 malonyl-CoA
  domain order (lower case is inactive): KSQ - AT - ACP - KS - AT - DH - KR - ACP
  PMID 16207901: Organization of the biosynthetic gene cluster for the macrolide concanamycin A in Streptomyces neyagawaensis ATCC 27449. (Microbiology. , 2005) Curator's comment: CON1 (2841 aa, approx. 300 kDa) encodes the loading domain and module 1 of the polyketide chain extension
- conB (Conca_00050, DQ149987 14295-28772, +): polyketide synthase. 1.1 PKS
  note: CONB
  modules and substrates: 2 methylmalonyl-CoA; 3 malonyl-CoA; 4 methylmalonyl-CoA; not conserved YASHS(S->A)
  domain order (lower case is inactive): KS - AT - KR - ACP - KS - AT - KR - ACP - KS - AT - KR - ACP
  PMID 16207901: Organization of the biosynthetic gene cluster for the macrolide concanamycin A in Streptomyces neyagawaensis ATCC 27449. (Microbiology. , 2005) PMID 26976746: Alteration of Polyketide Stereochemistry from anti to syn by a Ketoreductase Domain Exchange in a Type I Modular Polyketide Synthase Subunit. (Biochemistry. , 2016) Curator's comment: [PMID: 16207901](2005) CON2 (4825 aa, approx. 500 kDa) encodes modules for extensions 2-4 --- [PMID: 26976746](2016) ドナーKR domainとしてCon KR2を使用。
- conC (Conca_00060, DQ149987 28787-43699, +): polyketide synthase. 1.1 PKS
  note: CONC
  modules and substrates: 5 methylmalonyl-CoA; 6 methoxymalonyl-ACP; 7 malonyl-CoA
  domain order (lower case is inactive): KS - AT - KR - ACP - KS - AT - KR - ACP - KS - AT - DH - KR - ACP
  PMID 16207901: Organization of the biosynthetic gene cluster for the macrolide concanamycin A in Streptomyces neyagawaensis ATCC 27449. (Microbiology. , 2005) Curator's comment: CON3 (4970 aa, approx. 520 kDa) encodes modules for extensions 5-7
- conD (Conca_00070, DQ149987 43781-55729, +): polyketide synthase. 1.1 PKS
  note: COND
  modules and substrates: 8 methylmalonyl-CoA; 9 methylmalonyl-CoA
  domain order (lower case is inactive): KS - AT - DH - KR - ACP - KS - AT - DH - ER - KR - ACP
  PMID 16207901: Organization of the biosynthetic gene cluster for the macrolide concanamycin A in Streptomyces neyagawaensis ATCC 27449. (Microbiology. , 2005) Curator's comment: CON4 (4490 aa, approx. 430 kDa) encodes modules 8-9
- conE (Conca_00080, DQ149987 55779-70799, +): polyketide synthase. 1.1 PKS
  note: CONE
  modules and substrates: 10 ethylmalonyl-CoA; 11 methylmalonyl-CoA; 12 methylmalonyl-CoA
  domain order (lower case is inactive): KS - AT - KR - ACP - KS - AT - KR - ACP - KS - AT - DH - KR - ACP
  PMID 16207901: Organization of the biosynthetic gene cluster for the macrolide concanamycin A in Streptomyces neyagawaensis ATCC 27449. (Microbiology. , 2005) Curator's comment: CON5 (5599 aa, approx. 530 kDa) encodes modules 10-13 しかしFig.4で示されているconE(CON5)には3modulesしか示されていない。 domain hitを見ても3modulesしかありそうにない。 conE disruptionでconcanamycin A非産生。
- conF (Conca_00090, DQ149987 70836-77006, +): polyketide synthase. 1.1 PKS
  note: CONF
  modules and substrates: 13 methoxymalonyl-ACP
  domain order (lower case is inactive): KS - AT - DH - KR - ACP - TE
  PMID 16207901: Organization of the biosynthetic gene cluster for the macrolide concanamycin A in Streptomyces neyagawaensis ATCC 27449. (Microbiology. , 2005) Curator's comment: CON6 (2056 aa, approx. 215 kDa) encodes the final module for condensation 14 and has a C-terminal integral thioesterase domain required for lactonization and release of the polyketide chain. CON5でのmodule数のズレにより、module14=13だと思われる。 methoxymalonyl-ACPを受け入れるAT domainsを同定するためのshort sequence motifについて検討あり。
- Conca_00100 (DQ149987 77034-77906, +): putative oxidoreductase. methoxymalonyl-ACP; 2.1 modification addition of extender units
  note: ORF1*
  PMID 16207901: Organization of the biosynthetic gene cluster for the macrolide concanamycin A in Streptomyces neyagawaensis ATCC 27449. (Microbiology. , 2005) Curator's comment: ORF1* methoxymalonate biosynthesis (putative dehydrogenase) ORF1*はmethoxymalonyl-ACPの生合成に関与が示唆されている遺伝子を含んだascomycin biosynthetic clusterにあるFkbB(←FkbKの間違いと思われる。FkbKは9th, 66%, 2e-90)にhomologousである。 Related Reference ACC Q8KUG1 NITE Ansam_00150 PmId PMID 11996558: Functional expression of genes involved in the biosynthesis of the novel polyketide chain extension unit, methoxymalonyl-acyl carrier protein, and engineered biosynthesis of 2-desmethyl-2-methoxy-6-deoxyerythronolide B. (J Am Chem Soc. , 2002) Curator's comment: 15th(Q8KUG1) 60%, 5e-76 Actinosynnema pretiosum subsp. auranticum_asm13 3-hydroxyacyl-CoA dehydrogenase S. lividansで、AT domainsのひとつがmethoxymalonateに特異的なATで置換されているerythromycin PKSのカセットとasm13-17を同時発現すると、予測された位置にmethoxymalonateが取り込まれた6- deoxyerythronolide Bの派生体が産生された。よって、asm13-17はmethoxymalonyl-ACP生合成に十分である。 ACC Q7BQ74 PmId PMID 16983083: Hydroxymalonyl-acyl carrier protein (ACP) and aminomalonyl-ACP are two additional type I polyketide synthase extender units. (Proc Natl Acad Sci U S A. , 2006) Curator's comment: 32nd(Q7BQ74) 39%, 2e-52 Bacillus cereus_zmaG ZmaG ZmaGは、珍しいPKS伸長units, hydroxymalonyl-ACP and aminomalonyl-ACPの生合成に共通して関連する。 ZmaE or ZmaIと共に働く。 ZmaI: eryl-ZmaH(ACP)→aminomalonyl-ZmaH(ACP) ZmaE: glyceryl-ZmaD(ACP)→hydroxymalonyl-ZmaD(ACP) ACC P52041 PmId PMID 8655474: Cloning, seq
- Conca_00110 (DQ149987 77903-78181, +): putative acyl carrier protein. methoxymalonyl-ACP; 2.1 modification addition of extender units
  note: ORF 2*
  PMID 16207901: Organization of the biosynthetic gene cluster for the macrolide concanamycin A in Streptomyces neyagawaensis ATCC 27449. (Microbiology. , 2005) Curator's comment: ORF2* methoxymalonate biosynthesis (acyl carrier protrin) ORF2*はmethoxymalonyl-ACPの生合成に関与が示唆されている遺伝子を含んだascomycin biosynthetic clusterにあるFkbJにhomologousである。 Related Reference ACC Q8KUG2 NITE Ansam_00160 PmId PMID 11960423: Identification of a set of genes involved in the formation of the substrate for the incorporation of the unusual "glycolate" chain extension unit in ansamitocin biosynthesis. (J Am Chem Soc. , 2002) PMID 11996558: Functional expression of genes involved in the biosynthesis of the novel polyketide chain extension unit, methoxymalonyl-acyl carrier protein, and engineered biosynthesis of 2-desmethyl-2-methoxy-6-deoxyerythronolide B. (J Am Chem Soc. , 2002) Curator's comment: 8th(Q8KUG2) 62%, 6e-19 Actinosynnema pretiosum subsp. auranticum_asm14 Acyl carrier protein --- [PMID:11960423](2002) CoAの代わりにSNACを使い13C-labelした2-hydroxymalonyl-SNAC or 2-methoxymalonyl-SNACを用いて取り込みを測定。側鎖前駆体isobutyrateと共にA. pretiostmz ATCC 31565に与えたが、ansamitocin P-3での同位体濃縮はなかった。したがって珍しいunitによる3つめの鎖伸長stepは、2-hydroxymalonyl-CoA or 2-methoxymalonyl-CoAを基質として使用しない。 珍しい伸長unitの合成に関連しそうなsubclusterにはACPであると予測されるORFが含まれた。これをコードするasm14を不活化するとansamitocin産生や新規化合物蓄積ができなかった。 よって鎖伸長反応の基質は、おそらく2-hydroxy- or 2-methoxymalonyl-ACPである。 また、asm15 mutantでは珍しい伸長unitの代わりにmalonate unitを取り込んだ10-desmethoxy-ansamitocin P-3が見られた。asm14 mutantではこ
- Conca_00120 (DQ149987 78174-79289, +): putative oxidoreductase. methoxymalonyl-ACP; 2.1 modification addition of extender units
  note: ORF3*
  PMID 16207901: Organization of the biosynthetic gene cluster for the macrolide concanamycin A in Streptomyces neyagawaensis ATCC 27449. (Microbiology. , 2005) Curator's comment: ORF3* methoxymalonate biosynthesis (putative dehydrogenase) ORF3*はmethoxymalonyl-ACPの生合成に関与が示唆されている遺伝子を含んだascomycin biosynthetic clusterにあるFkbIにhomologousである。 Related Reference ACC Q9KIE5 NITE Asco_00090 PmId PMID 14623185: Crystal structure of an Acyl-ACP dehydrogenase from the FK520 polyketide biosynthetic pathway: insights into extender unit biosynthesis. (J Mol Biol. , 2003) PMID 15179529: Engineered biosynthesis of 16-membered macrolides that require methoxymalonyl-ACP precursors in Streptomyces fradiae. (Appl Microbiol Biotechnol. , 2004) Curator's comment: 6th(Q9KIE5) 69%, 1e-130 Streptomyces hygroscopicus_fkbI FkbI --- [PMID: 14623185](2003) FkbIの構造解析。foldはacyl-CoA dehydrogenasesと似ている。しかし他のacyl-CoA dehydrogenasesとのsurface and substrate-binding siteの違いから、acyl-CoAよりもacyl-ACPを基質に取るのかもしれないと言っている。 --- [PMID: 15179529](2004) S.hygroscopicus由来fkbG-Kを導入することにより、S. fradiaeはmalonyl-CoA, methylmalonyl-CoA, ethylmalonyl-CoAに加えてmethoxymalonyl-ACPもPKS前駆体として利用できるようになることを、midecamycin PKS genes(最後から2番目の縮合ステップでmethoxymalonateを要求)の異種性発現産物で確認している。 ACC Q8KUG3 NITE Ansam_00170 PmId PMID 11960423: Identification of a set of genes involved in the formation of the substrate for the incorporation of the unusual "glycolate" chain extension unit in ansamitocin biosynthesis. (J Am Chem Soc. , 2002) PMID 11996558: Functiona
- Conca_00130 (DQ149987 79286-80428, +): putative glyceroyl-ACP biosynthesis protein putative 1,3-bisphospho-D-glycerate phosphatase/glyceroyltransferase. methoxymalonyl-ACP; 2.1 modification addition of extender units
  note: ORF7*
  PMID 16207901: Organization of the biosynthetic gene cluster for the macrolide concanamycin A in Streptomyces neyagawaensis ATCC 27449. (Microbiology. , 2005) Curator's comment: ORF4* methoxymalonate biosynthesis ORF4*はmethoxymalonyl-ACPの生合成に関与が示唆されている遺伝子を含んだascomycin biosynthetic clusterにあるFkbHにhomologousである。 Related Reference ACC Q1G727 NITE Oxzol_00080 PmId PMID 16895402: The bifunctional glyceryl transferase/phosphatase OzmB belonging to the HAD superfamily that diverts 1,3-bisphosphoglycerate into polyketide biosynthesis. (J Am Chem Soc. , 2006) Curator's comment: 11th, id72%, 1e-126 Streptomyces albus_ozmB Glyceroyl transferase/phosphatase OzmBは、まずD-3-phosphoglyceryl-S-OzmB中間体を形成するため、glycolytic poolからD-1,3-bisphosphoglycerateを隔離し、それからD-3-glyceryl-S-OzmB種を産出するためリン酸基を除去する(phosphataseとして働く)、そして最後にpolykeide生合成のためのステージをセットするためACPにglycoryl基を移動する(glyceryl transferaseとして働く)ことが実証された。 ・D-3-phosphoglycerate, ATP, Mg2+, and D-3-phosphoglycerate kinaseとOzmBのインキュベーションは、glyceryl-S-OzmBをもたらすことを質量分析で確認。 ・OzmBのglycerate付着部位はC(266)-R-V-V(270). ・tautomycin生合成gene cluster由来TtmDのholo-ACP変換型とglyceryl-S-OzmBからglyceryl-S-TtmDをもたらすので、glyceryl-S-OzmBはACPの4'-Ppant部分の-SH基へglycerylを移動できる。 ・脱リン酸化に重要であるaspartateを変異したOzmB(D14V)はD-3-phosphoglyceryl-S-OzmBをもたらし、phosphatase活性が廃止されている。 ACC Q8KUG4 NITE Ansam_00180 PmId PMID 11996558: Functional expression of genes involved in the biosynthesis of the novel polyketide chain extension unit, methoxymalonyl-acyl carrier protein, and engineered biosynthesis of 2-
- Conca_00140 (DQ149987 81946-80966, -): putative dTDP-glucose 4,6-dehydratase. 2.3 modification addition of sugar moiety; EC 4.2.1.46
  note: ORF 5*
  PMID 16207901: Organization of the biosynthetic gene cluster for the macrolide concanamycin A in Streptomyces neyagawaensis ATCC 27449. (Microbiology. , 2005) Curator's comment: ORF*5 dTDP-glucose 4,6-dehydratase ORF5*-11*はconcanamycinAのsugar moietyである4'-O-carbamoyl-2'-deoxyrhamnoseの合成と付加に関与していると考えられている。 ORF5*がすると考えられているのは、 NDP-D-glucose → NDP-4-keto-6-deoxy-D-glucose Related Reference ACC Q194R3 NITE Mith_00070 PmId PMID 9150235: Cloning and insertional inactivation of Streptomyces argillaceus genes involved in the earliest steps of biosynthesis of the sugar moieties of the antitumor polyketide mithramycin. (J Bacteriol. , 1997) Curator's comment: 11th(Q194R3) 70%, 1e-122 Streptomyces argillaceus_mtmE dTDP-glucose 4,6-dehydratase (EC 4.2.1.46) E. coli発現タンパクで活性みている。 mtmD: glucose-1-phosphate:dTTP thymidylyl transferase mtmE: dTDP-D-glucose 4,6-dehydratase
- Conca_00150 (DQ149987 82851-81943, -): putative glucose-1-phosphate thymidylyltransferase putative dTDP-glucose synthase. 2.3 modification addition of sugar moiety; EC 2.7.7.24
  note: ORF 6*
  PMID 16207901: Organization of the biosynthetic gene cluster for the macrolide concanamycin A in Streptomyces neyagawaensis ATCC 27449. (Microbiology. , 2005) Curator's comment: ORF6* dTDP-glucose synthase ORF5*-11*はconcanamycinAのsugar moietyである4'-O-carbamoyl-2'-deoxyrhamnoseの合成と付加に関与していると考えられている。 ORF6*に当てはめられている反応は、 beta-D-glucose 1-phosphate → NDP-D-glucose Related Reference ACC Q9AGY4 PmId PMID 12147463: Homologs of the Rml enzymes from Salmonella enterica are responsible for dTDP-beta-L-rhamnose biosynthesis in the gram-positive thermophile Aneurinibacillus thermoaerophilus DSM 10155. (Appl Environ Microbiol. , 2002) Curator's comment: 104th(Q9AGY4) 52%, 6e-88 Aneurinibacillus thermoaerophilus_rmlA Glucose-1-phosphate thymidylyltransferase 1(EC 2.7.7.24) 活性測定あり ACC P37744 PmId PMID 11697907: Kinetic and crystallographic analyses support a sequential-ordered bi bi catalytic mechanism for Escherichia coli glucose-1-phosphate thymidylyltransferase. (J Mol Biol. , 2001) Curator's comment: 179th(P37744) 52%, 5e-87 E.coli_rmlA1 Glucose-1-phosphate thymidylyltransferase 1(EC 2.7.7.24)
- Conca_00160 (DQ149987 85547-83535, -): putative carbamoyltransferase. 2.3 modification addition of sugar moiety; EC 2.1.3.-
  note: ORF7*
  PMID 16207901: Organization of the biosynthetic gene cluster for the macrolide concanamycin A in Streptomyces neyagawaensis ATCC 27449. (Microbiology. , 2005) Curator's comment: ORF7* carbamoyltransferase ORF5*-11*はconcanamycinAのsugar moietyである4'-O-carbamoyl-2'-deoxyrhamnoseの合成と付加に関与していると考えられている。 ORF7*は、多くの細菌種のnodulation factorsの合成におけるsugar O-carbamoylationに必要なcarbamoyltransferaseにベストマッチ。 Fig. 3で提唱される4'-O-carbamoyl-2'-deoxyrhamnose生合成経路で、4'-OH基へのcalbamoyl基の反応が示されている。 Related Reference ACC Q8KUG9 NITE Ansam_00230 PmId PMID 14624546: The post-polyketide synthase modification steps in the biosynthesis of the antitumor agent ansamitocin by Actinosynnema pretiosum. (J Am Chem Soc. , 2003) PMID 22195559: Dual carbamoylations on the polyketide and glycosyl moiety by asm21 result in extended ansamitocin biosynthesis. (Chem Biol. , 2011) Curator's comment: Blast 9th, id58%, 0.0 Actinosynnema pretiosum subsp. auranticum_asm21 O-carbamoyltransferase --- [PMID:14624546](2003) Actinosynnema pretiosumのansamitocin生合成gene clusterにある6genesの機能を、遺伝子不活化とmutantの化学分析によって調査。 それらはそれぞれ halogenase (asm12), carbamoyltransferase (asm21), 20-O-methyltransferase (asm7), 3-O-acyltransferase (asm19), epoxidase (asm11), N-methyltransferase (asm10) をコードし、ansamitocin形成において6つのPKS後修飾ステップを担う。 asm21 deletion mutantは、19-chloroproansamitocinと20-O-methyl-19-chloroproansamitocinを蓄積。これらにはcarbamoyl基がないことから、asm21はcarbamoyltransferaseをコードする。 --- [PMID:22195559](2011) asm21不活化mutantにおいて4つの産物が蓄積。 20-O-methyl-19-chloroproans
- Conca_00170 (DQ149987 86774-86031, -): putative NDP-hexose C-4 ketoreductase. 2.3 modification addition of sugar moiety
  note: ORF 8*
  PMID 16207901: Organization of the biosynthetic gene cluster for the macrolide concanamycin A in Streptomyces neyagawaensis ATCC 27449. (Microbiology. , 2005) Curator's comment: ORF8* NDP-hexose 4-ketoreductase ORF5*-11*はconcanamycinAのsugar moietyである4'-O-carbamoyl-2'-deoxyrhamnoseの合成と付加に関与していると考えられている。 ORF8*はdTDP-hexose 4-ketoreductaseにとても相同性のある遺伝子産物をコードする。 Fig. 3で提唱されている4'-O-carbamoyl-2'-deoxyrhamnose生合成経路において、C-4のcarbonyl基→hydroxy基の還元反応に当てはめられている。 Related Reference ACC Q9L4S5 NITE Urd_00250 PmId PMID 11094336: The NDP-sugar co-substrate concentration and the enzyme expression level influence the substrate specificity of glycosyltransferases: cloning and characterization of deoxysugar biosynthetic genes of the urdamycin biosynthetic gene cluster. (Chem Biol. , 2000) Curator's comment: 6th(Q9L4S5) 43%, 2e-44 Streptomyces fradiae_urdR [Urd_00250]NDP-hexose C-4 ketoreductase urdamycinは、アグリコン + NDP-D-olivose,NDP-L-rhodinose修飾によってA,B,G,M,N,Oと名づけられている。これに含まれるNDP-D-olivose,NDP-L-rhodinose合成系(D-Glc-1-P=>=>)に関与する遺伝子群の実験(gene cloning,mutant作製)。 このurdRは、NDP-D-olivose合成系に関与。 NDP-4-keto-2,6-dideoxy-D-Glc=>NDP-D-olivose urdR mutantがurdamycin M(D-rhodinose含)蓄積すること、相同性より機能推測している。
- Conca_00180 (DQ149987 87823-86774, -): putative NDP-hexose C-3 ketoreductase. 2.3 modification addition of sugar moiety
  note: ORF 9*
  PMID 16207901: Organization of the biosynthetic gene cluster for the macrolide concanamycin A in Streptomyces neyagawaensis ATCC 27449. (Microbiology. , 2005) Curator's comment: ORF9* NDP-hexose 3-ketoreductase ORF5*-11*はconcanamycinAのsugar moietyである4'-O-carbamoyl-2'-deoxyrhamnoseの合成と付加に関与していると考えられている。 ORF9*はd-TDP-sugar-3-ketoreductaseにとても相同性のある遺伝子産物をコードする。 Fig. 3で提唱されている4'-O-carbamoyl-2'-deoxyrhamnose生合成経路において、C-3のcarbonyl基→hydroxy基の還元反応に当てはめられている。 Related Reference ACC Q9ALN5 NITE Spino_00080 PmId PMID 18345667: In vitro characterization of the enzymes involved in TDP-D-forosamine biosynthesis in the spinosyn pathway of Saccharopolyspora spinosa. (J Am Chem Soc. , 2008) Curator's comment: Blast 8th, id53%, 6e-83 Saccharopolyspora spinosa_spnN Probable NDP-hexose-3-ketoreductase NAD(P)H-dependent dTDP-3,4-diketo-2,6-dideoxy-D-glucose 3-ketoreductase_SpnN dTDP-D-glucose, RfbB(dTDP-D-glucose→dTDP-4-keto-6-deoxy-D-glucose), TylX3(SpnNの1つ前の反応を担うSpnOのhomologue), SpnN, and NADPHをインキュベーションしてできた産物がdTDP-4-keto-2,6-dideoxy-D-glucoseであることをHPLC chromatogram、1H NMR spectrumなどで確認している。NADPHはNADHの2倍速く消費されるので、おそらくNADPH-dependentである。
- Conca_00190 (DQ149987 89325-87823, -): putative NDP-hexose 2,3-dehydratase. 2.3 modification addition of sugar moiety
  note: ORF 10*
  PMID 16207901: Organization of the biosynthetic gene cluster for the macrolide concanamycin A in Streptomyces neyagawaensis ATCC 27449. (Microbiology. , 2005) Curator's comment: ORF10* NDP-hexose 2,3-dehydratase ORF5*-11*はconcanamycinAのsugar moietyである4'-O-carbamoyl-2'-deoxyrhamnoseの合成と付加に関与していると考えられている。 ORF10*はdTDP-sugar-2,3-dehydrataseにとても相同性のある遺伝子産物をコードする。 Fig. 3で提唱されている4'-O-carbamoyl-2'-deoxyrhamnose生合成経路において、NDP-4-keto-6-deoxy-D-glucoseを基質とした脱水反応に当てはめられている。 Related Reference ACC Q9ALN6 NITE Spino_00070 PmId PMID 18345667: In vitro characterization of the enzymes involved in TDP-D-forosamine biosynthesis in the spinosyn pathway of Saccharopolyspora spinosa. (J Am Chem Soc. , 2008) Curator's comment: 23rd(Q9ALN6) 52%, 1e-123 Saccharopolyspora spinosa_spnO [Spino_00070]dTDP-4-keto-6-deoxyglucose 2,3-dehydratase dTDP-4-keto-6-deoxy-D-glucose 2,3-dehydratase_SpnO dTDP-D-glucose, RfbB(dTDP-D-glucose→dTDP-4-keto-6-deoxy-D-glucose), and either NADH or NADPHと一緒にSpnO and SpnNをインキュベートし、NAD(P)Hの消費量をフォローしてtandem reactionを測定。SpnO or SpnNのどちらかを欠いた場合、消費が見られなかった。 dTDP-3,4-diketo-2,6-dideoxy-D-glucoseは不安定で急速にdTDP and maltolに分解してしまうため、SpnOのみの触媒効率は定量できていない。 -- SpnNはdTDP-3,4-diketo-2,6-dideoxy-D-glucose 3-ketoreductaseであることが他で報告されている。
- Conca_00200 (DQ149987 90781-89528, -): putative glycosyltransferase. 2.3 modification addition of sugar moiety
  note: ORF 11*
  PMID 16207901: Organization of the biosynthetic gene cluster for the macrolide concanamycin A in Streptomyces neyagawaensis ATCC 27449. (Microbiology. , 2005) Curator's comment: ORF11* glycosyltransferase ORF5*-11*はconcanamycinAのsugar moietyである4'-O-carbamoyl-2'-deoxyrhamnoseの合成と付加に関与していると考えられている。 ORF11*は4'-O-carbamoyl-2'-deoxyrhamnoseをconcanamycinA aglyconeへ移動する反応に当てはめられている。 best matchはtylosinにdeoxyalloseを加えるのに必要なglycosylTF.(本文より。table 1.でのbest matchはChalcomycin生合成clusterのもの) Related Reference ACC O70023 PmId PMID 9651492: Characterization and targeted disruption of a glycosyltransferase gene in the tylosin producer, Streptomyces fradiae. (Gene. , 1998) Curator's comment: 6th(O70023) 47%, 3e-87 Streptomyces fradiae_tylN Deoxyallosyl-transferase(Glycosyltransferase) online abstractのみ。 tylN破壊→demycinosyl-tylosinの蓄積が確認された →tylNはtylosin biosynthesis に関わるglycosyltransferaseである。
- Conca_00210 (DQ149987 91641-90973, -): putative O-methyltransferase. methoxymalonyl-ACP; 2.1 modification addition of extender units; EC 2.1.1.-
  note: ORF 12*
  PMID 16207901: Organization of the biosynthetic gene cluster for the macrolide concanamycin A in Streptomyces neyagawaensis ATCC 27449. (Microbiology. , 2005) Curator's comment: ORF12* Methoxymalonate biosynthesis (O-methyltransferase) ORF12*はmethoxymalonyl-ACPの生合成への関与が示唆されているFkbGに似ている。 Related Reference ACC Q8KUG5 NITE Ansam_00190 PmId PMID 11996558: Functional expression of genes involved in the biosynthesis of the novel polyketide chain extension unit, methoxymalonyl-acyl carrier protein, and engineered biosynthesis of 2-desmethyl-2-methoxy-6-deoxyerythronolide B. (J Am Chem Soc. , 2002) Curator's comment: 57th(Q8KUG5) 60%, 2e-47 Actinosynnema pretiosum subsp. auranticum_asm17 O-methyltransferase S. lividansで、AT domainsのひとつがmethoxymalonateに特異的なATで置換されているerythromycin PKSのカセットとasm13-17を同時発現すると、予測された位置にmethoxymalonateが取り込まれた6-deoxyerythronolide Bの派生体が産生された。よって、asm13-17はmethoxymalonyl-ACP生合成に十分である。 また、methyltransferaseをコードするasm17を削除すると、そのhydroxy類似体ではなく6-deoxyerythronolide Bが得られたので、伸長unitのmethylationはその取り込みのために必要である。 ACC P28034 PmId PMID 1894629: Molecular cloning, induction and taxonomic distribution of caffeoyl-CoA 3-O-methyltransferase, an enzyme involved in disease resistance. (J Biol Chem. , 1991) PMID 9037150: Structure of the parsley caffeoyl-CoA O-methyltransferase gene, harbouring a novel elicitor responsive cis-acting element. (Plant Mol Biol. , 1997) Curator's comment: 181st(P28034) 40%, 5e-33 Petroselinum crispum (Parsley)(パセリ) Caffeoyl-CoA O-methyltransferase(EC 2.
- Conca_00220 (DQ149987 92081-91758, -): hypothetical protein. 5.4 hypothetical protein
  note: ORF 13*
  PMID 16207901: Organization of the biosynthetic gene cluster for the macrolide concanamycin A in Streptomyces neyagawaensis ATCC 27449. (Microbiology. , 2005) Curator's comment: ORF13* hypothetical protein
- Conca_00230 (DQ149987 92914-92102, -): putative type II thioesterase. type II thioesterase; 1.4 Other
  note: ORF 14*
  PMID 16207901: Organization of the biosynthetic gene cluster for the macrolide concanamycin A in Streptomyces neyagawaensis ATCC 27449. (Microbiology. , 2005) Curator's comment: ORF14* type II thioesterase 本文に詳細記載なし。 Related Reference ACC Q7BUF9 NITE Rifam_00540 PmId PMID 19103602: Structure and functional analysis of RifR, the type II thioesterase from the rifamycin biosynthetic pathway. (J Biol Chem. , 2009) Curator's comment: BLAST id53%, 7e-63 Amycolatopsis mediterranei_rifR [Rifam_00540]type II thioesterase RifRは、acyl-CoAsよりacyl carrier domainのphosphopantetheinyl armからのacyl unitsをhydrolysisをする(Steady-state kinetics)。 helical lidの運動が、RifR active siteへの基質のアクセスを調節する(立体構造解析)。 RifRはCoA基質よりACP基質への反応を好む。これはtype II thioesteraseがcarrier domainsから異常unitsを除くようなhousekeeping functionsをすると考えられていることに一致する。
- Conca_00240 (DQ149987 93058-93915, +): putative hydrolase. 5.1 general function
  note: ORF 15*
  PMID 16207901: Organization of the biosynthetic gene cluster for the macrolide concanamycin A in Streptomyces neyagawaensis ATCC 27449. (Microbiology. , 2005) Curator's comment: ORF15* phosphoesterase 本文詳細記載なし。 Family/Domain FD IPR004843 Curator's comment: [IPR004843] Metallophosphoesterase (Domain) function; hydrolase activity
- Conca_00250 (DQ149987 93912-94592, +): putative phosphopantetheinyl transferase. 5.1 general function
  note: ORF 16*
  PMID 16207901: Organization of the biosynthetic gene cluster for the macrolide concanamycin A in Streptomyces neyagawaensis ATCC 27449. (Microbiology. , 2005) Curator's comment: ORF16* phosphopantatheinyl transferase 本文に詳細記載なし Related Reference ACC Q6T709 PmId PMID 14695521: Identification of a phosphopantetheinyl transferase for erythromycin biosynthesis in Saccharopolyspora erythraea. (Chembiochem. , 2004) Curator's comment: 10th(Q6T709) 54%, 2e-55 Saccharopolyspora erythraea_pptII Sfp-type phosphopantetheinyl transferase 3つのPPTase genes ACPS-type PPTase (S. erythraea ACPS) Sfp-type PPTases (SePptI, SePptII)あるが、 erythromycin PKSのacyl carrier protein-thioesterase didomainに対してPPTase活性あったのはSePptIIのみ(in vitro)。 ACC Q58J51 PmId PMID 15990252: An unexpected role for the putative 4'-phosphopantetheinyl transferase-encoding gene nysF in the regulation of nystatin biosynthesis in Streptomyces noursei ATCC 11455. (FEMS Microbiol Lett. , 2005) Curator's comment: 33rd(Q58J51) 51%, 5e-47 Streptomyces noursei ATCC 11455_nysF NysF abstract: NysFがnystatin生合成をnegativeに調節することをmutant実験で確認している。
- Conca_00260 (DQ149987 94709-96814, +): putative transcriptional regulator. SARP family; 4.1 transcriptional regulator
  note: ORF 17*
  PMID 16207901: Organization of the biosynthetic gene cluster for the macrolide concanamycin A in Streptomyces neyagawaensis ATCC 27449. (Microbiology. , 2005) Curator's comment: ORF17* Afs family regulator table 1ではAfsR familyとあるが、本文中ではfamilyの指定なし。 その他のPKS gene clusterの遺伝子への類似性からputative regulatory roleを割り当てられている。 Related Reference ACC P25941 PmId PMID 2253887: Primary structure of AfsR, a global regulatory protein for secondary metabolite formation in Streptomyces coelicolor A3(2). (Gene. , 1990) PMID 11952895: afsS is a target of AfsR, a transcriptional factor with ATPase activity that globally controls secondary metabolism in Streptomyces coelicolor A3(2). (Mol Microbiol. , 2002) PMID 17434533: AfsR recruits RNA polymerase to the afsS promoter: a model for transcriptional activation by SARPs. (J Mol Biol. , 2007) Curator's comment: 26th(P25941) 37%, 2e-83, C末352aa余る Streptomyces coelicolor_afsR(afsB) Regulatory protein afsR --- [PMID: 2253887](1990) S.lividansのafsBを相補。 pigment生産に関するregulatory proteinとして同定。 2次代謝系のglobal regulatory proteinだとしている。 --- [PMID: 11952895](2002) afsRのターゲットがafsSであることを示し、afsR欠失株ではafsSの転写が起こらないことを示す。 --- [PMID: 17434533](2007) afsRがafsSの上流に結合して、RNA polymeraseのリクルートを介して転写活性化を行うことを示した。
- Conca_00270 (DQ149987 97026-98438, +): putative crotonyl-CoA reductase. ethylmalonyl-CoA; 2.1 modification addition of extender units; EC 1.3.1.-
  note: ORF 18*; ethylmalonate biosynthesis
  PMID 16207901: Organization of the biosynthetic gene cluster for the macrolide concanamycin A in Streptomyces neyagawaensis ATCC 27449. (Microbiology. , 2005) Curator's comment: ORF18* ethylmalonate biosynthesis (crotonyl CoA reductase) 配列解析から機能推定。 ORF18*とORF19*は、module 10のbutyrate extender unitの合成に関与しそう。 Related Reference ACC Q53865 PmId PMID 8521864: Purification of crotonyl-CoA reductase from Streptomyces collinus and cloning, sequencing and expression of the corresponding gene in Escherichia coli. (Eur J Biochem. , 1995) Curator's comment: 48th(Q53865) 48%, 1e-111 Streptomyces collinus_ccr Crotonyl CoA reductase 分子量からおそらくhomodimerで機能していると考えられる。 E.coliでcloning、発現、精製し、活性をみている。crotonyl-CoAとenoyl-CoA(C4)には高い基質特異性を見せるが、enoyl-CoA thioester, acryloyl-CoAのような短鎖(C3)には測定可能な活性はみられなかった。 ACC Q9RNU6 PmId PMID 10542184: Role of crotonyl coenzyme A reductase in determining the ratio of polyketides monensin A and monensin B produced by Streptomyces cinnamonensis. (J Bacteriol. , 1999) Curator's comment: 58th(Q9RNU6) 49%, 1e-109 Streptomyces cinnamonensis_ccr Crotonyl-CoA reductase S. cinnamonensis_ccr、そのS. cinnamonensisで異種性発現させたS. collinus_ccr、ccr-disrupted mutantなどでCCR activity測定あり。 monensin A/monensin Bの比率は、CCR活性のレベルと、CCRの基質であるcrotonyl-CoAの両方に依存する。 ACC B8XVS5 PmId PMID 17548827: Synthesis of C5-dicarboxylic acids from C2-units involving crotonyl-CoA carboxylase/reductase: the ethylmalonyl-CoA pathway. (Proc Natl Acad Sci U S A. , 2007) PMID 19458256: Carboxylation mechanism and stereoch
- Conca_00280 (DQ149987 98435-99298, +): putative 3-hydroxyacyl-CoA dehydrogenase putative beta-keto-reductase. ethylmalonyl-CoA; 2.1 modification addition of extender units

PKS Type: TypeI modular
Starter Unit: malonyl-CoA
Chain Length: 14
Sugar Unit: 4'-O-carbamoyl-2'-deoxyrhamnose
Classification: Other Macrocyclic Lactone
Activity: Antifungal, Antiprotozoal, Antitumor, Antiviral
Composition: C46H75NO14, Concanamycin A

References
Organization of the biosynthetic gene cluster for the macrolide concanamycin A in Streptomyces neyagawaensis ATCC 27449. Haydock SF, Appleyard AN, Mironenko T, Lester J, Scott N, Leadlay PF. Microbiology. 151 (2005) 3161-9, PMID 16207901
Alteration of Polyketide Stereochemistry from anti to syn by a Ketoreductase Domain Exchange in a Type I Modular Polyketide Synthase Subunit. Eng CH, Yuzawa S, Wang G, Baidoo EE, Katz L, Keasling JD. Biochemistry. 55 (2016) 1677-80, PMID 26976746